AMPK-dependent anticancer activities of honokiol in ovarian cancer cells
Honokiol induces apoptosis and suppresses migration and invasion of ovarian carcinoma cells via AMPK/mTOR signaling pathway. Jin Sun Lee, et al. Int J Mol Med. 2019 May;43(5):1969-1978. PMC6443331, Figure 5

Schematic representation of AMPK-dependent anticancer activities of honokiol in ovarian cancer cells. AMPK is activated in response to cellular energy stress by sensing increasing AMP/ATP ratio, leading to the activation of LKB1. Metformin, phenformin, AICAR and phytochemicals may also mimic stressors and lead to AMPK activation in an LKB1-dependent manner. A specific AMPK pathway involves the TSC1/TSC2 complex, leading to the downregulation of mTOR, which regulates apoptosis, cell growth, migration and invasion. The mTOR pathway inhibits apoptosis via the regulation of the tumor suppressors p27 and p53. The mTOR/4EBP1 pathway regulates cell migration by regulating MMP-9. Honokiol activates AMPK, which inhibits mTOR/4EBP1 signaling, leading to anti-proliferative effects and apoptosis in ovarian cancer cells. Honokiol also inhibits migration and invasion via AMPK activation. The AMPK inhibitor compound C reverses honokiol-regulated proliferation, apoptosis, migration and invasion. Blue arrows indicate activation, T-bars indicate downregulation. AMP, adenosine 5′-phosphate; ATP, adenosine 5′-triphosphate; AMPK, AMP-activated protein kinase; LKB1, liver kinase B1; AICAR, 5-aminoimidazole-4-carbox-amide ribonucleotide; TSC1, tuberous sclerosis 1 protein; TSC2, tuberous sclerosis 2 protein; mTOR, mammalian target of rapamycin; 4EBP1, eukaryotic translation initiation factor 4E-binding protein 1; MMP-9, matrix metalloproteinase-9; p27, cyclin-dependent kinase inhibitor 1B; p53, tumor protein p53.

Text mining of the figure suggests these Homo sapiens genes: TSC2, TSC1, MTOR, MMP9
